# microRNA 218
KEGG ortholog K16979
Symbol: MIR218

## Genes in model organisms
- Homo sapiens (human): MIR218-1, MIR218-2
- Rattus norvegicus (rat): Mir218-2, Mir218-1, Mir3565
